Automatic matches of the figure's words to Homo sapiens gene names (unchecked): GRB2, CRK, SRC, PXN, DOCK1, MOS, VRK2, BAD, EIF4E, NFATC1, SRF, ELK1

Caption: The ERK/MAPK signaling pathway was regulated when THP-1-derived macrophages were treated with the novel NP-siRNA liposomes at 12.5 μg/mL for 24 hours.Notes: The proteomic response was determined by SILAC, and pathways were analyzed using IPA. Red indicates an upregulation; green indicates a downregulation. The intensity of green and red colors indicates the degree of down- or upregulation. Solid arrow indicates direct interaction, and dashed arrow indicates indirect interaction.Abbreviations: ERK, extracellular signal-regulated kinase; IPA, ingenuity pathway analysis; MAPK, mitogen-activated protein kinase; NP, nanoparticle; SILAC, stable isotope labeling with amino acids in cell culture; siRNA, small interfering RNA.
Paper: Novel targeting of PEGylated liposomes for codelivery of TGF-β1 siRNA and four antitubercular drugs to human macrophages for the treatment of mycobacterial infection: a quantitative proteomic study. Ning-Kui Niu, et al. Drug Des Devel Ther. 2015;9:4441-4470. PMC4535548, F12
Pathway figure: ERK/MAPK signaling pathway was regulated when THP-1-derived macrophages were treated with the novel NP-siRNA liposomes at 12.5 μg/mL for 24 hours.Notes: The proteomic response was determined by SILAC, and pathways were analyzed using IPA
